Operon: yoaD to yoaB operon
Species: Bacillus subtilis 168
Database: SubtiWiki

Genes in order:
1. yoaD (BSU_18560): unknown
2. yoaC (BSU_18550): unknown
3. yoaB (BSU_18540): 2-oxoglutarate permease (proton symporter)

Termination: S-box
